Developmental pigmentation enabled by tyrp1a and tyrp1b Drer
GO-CAM causal activity model. Organism: Danio rerio.

Activities:
1. activity of tyrp1a [PMID 33939849]
   is causally upstream of or within developmental pigmentation [PMID 33939849]
2. activity of tyrp1b [PMID 33939849]
   is causally upstream of or within developmental pigmentation [PMID 33939849]
Other statements:
- developmental pigmentation
- molecular_function
- tyrp1a
- tyrp1b

Gene products: tyrp1a, tyrp1b